kievitone detoxification

Organisms with evidence: Fusarium phaseoli
Source: MetaCyc

Reaction steps:
1. H+ + kievitone + H2O => kievitone hydrate (EC 4.2.1.95; KIEVITONE-HYDRATASE-RXN)
   enzyme: kievitone hydratase [Fusarium phaseoli], encoded by khs (Q00870); activated by kievitone, biochanin-A

Genes (1): khs

Identifier: PWY-7635
Pathway class: Phytoalexin Degradation
Expected taxonomic range: Fungi
